Pathway figure: NOTCH1 signaling pathway and drug targets
Paper: Advances of target therapy on NOTCH1 signaling pathway in T-cell acute lymphoblastic leukemia. Ruyue Zheng, et al. Exp Hematol Oncol. 2020;9:31. PMC7664086, F1

Caption: NOTCH1 signaling pathway and drug targets. Agent categories and their targets: ADAM inhibitors prevent ADAM protease S2 site digestion; γ-secretase inhibitors (GSIs) prevent the cleavage of S3 site of γ-secretase; Monoclonal antibody prevent the conformational change of the negative regulatory region (NRR) from exposing the S2 and S3 cleavage sites; SERCA inhibitors include Ca2+ ATPase inhibitors prevent transportation process of NOTCH1 and the formation of heterodimerization domain (HD); SAHM1 prevent the formation of ICN1-CSL-MAML complex
